Siliceous earth, purified (NF)
KEGG drug D05839

## Properties
* Formula: SiO2
* Exact mass: 59.9668
* Mol weight: 60.08

## Efficacy
* Pharmaceutic aid (filtering medium)

## Cross-references
* CAS: 7631-86-9
* PubChem: 47207500
* NIKKAJI: J203.750E J43.598H
